Curated chemical-gene interactions, Comparative Toxicogenomics Database
Organism: Homo sapiens

The compound results in decreased expression of mRNA:
- SIRT1, SIRT2, SIRT3, SIRT5 (PMID 31423773)
- MMP2, TIMP1, TNC (PMID 31154059)

The compound binds to protein:
- PPARA, PPARD, PPARG, RXRA, RXRB (PMID 23843199)
- NR1I2 (PMID 27071811)

The compound results in increased expression of protein:
- ATG5, BECN1, DDIT4, MAP1LC3B (PMID 37976928)

The compound results in decreased expression of protein:
- SIRT1, SIRT3 (PMID 31423773)
- SQSTM1 (PMID 37976928)

The compound affects the expression of mRNA:
- MMP9, TIMP2 (PMID 31154059)

The compound results in increased phosphorylation of protein:
- RELA, STAT3 (PMID 31154059)

The compound results in increased expression of mRNA:
- DDIT4 (PMID 37976928)

The compound results in increased activity of protein:
- NR1I2 (PMID 27551952)

The compound results in increased activity of protein alternative form:
- NR1I3 (PMID 27551952)

The compound affects the activity of protein:
- PPARG (PMID 26172262)

Interactions in context:
- [diethyl phthalate co-treated with Diethylhexyl Phthalate co-treated with Dibutyl Phthalate co-treated with the compound co-treated with diisobutyl phthalate co-treated with butylbenzyl phthalate] affects the reaction [CGA protein affects the expression of ADAMTS1 mRNA] (PMID 37552060)
- [Diethylhexyl Phthalate co-treated with the compound co-treated with butylbenzyl phthalate co-treated with lead nitrate co-treated with Mercury] results in decreased expression of AHSG mRNA (PMID 32949613)
- ATF4 protein promotes the reaction [the compound results in increased expression of ATG5 protein] (PMID 37976928)
- ATF4 protein promotes the reaction [the compound results in increased expression of BECN1 protein] (PMID 37976928)
- ATF4 protein promotes the reaction [the compound results in increased expression of DDIT4 protein] (PMID 37976928)
- ATF4 protein promotes the reaction [the compound results in increased expression of MAP1LC3B protein] (PMID 37976928)
- ATF4 protein promotes the reaction [the compound results in increased expression of SQSTM1 protein] (PMID 37976928)
- DDIT4 protein promotes the reaction [the compound results in increased expression of ATG5 protein] (PMID 37976928)
- DDIT4 protein promotes the reaction [the compound results in increased expression of BECN1 protein] (PMID 37976928)
- [Diethylhexyl Phthalate co-treated with the compound co-treated with butylbenzyl phthalate co-treated with lead nitrate co-treated with Mercury] results in decreased expression of C4BPA mRNA (PMID 32949613)
- [Diethylhexyl Phthalate co-treated with the compound co-treated with butylbenzyl phthalate co-treated with lead nitrate co-treated with Mercury] results in decreased expression of CA9 mRNA (PMID 32949613)
- [Diethylhexyl Phthalate co-treated with the compound co-treated with butylbenzyl phthalate co-treated with lead nitrate co-treated with Mercury] results in decreased expression of CADM3 mRNA (PMID 32949613)
- [Diethylhexyl Phthalate co-treated with the compound co-treated with butylbenzyl phthalate co-treated with lead nitrate co-treated with Mercury] results in decreased expression of CASP14 mRNA (PMID 32949613)
- [Diethylhexyl Phthalate co-treated with the compound co-treated with butylbenzyl phthalate co-treated with lead nitrate co-treated with Mercury] results in decreased expression of CCL20 mRNA (PMID 32949613)
- Cyclic AMP inhibits the reaction [[diethyl phthalate co-treated with Diethylhexyl Phthalate co-treated with Dibutyl Phthalate co-treated with the compound co-treated with diisobutyl phthalate co-treated with butylbenzyl phthalate] inhibits the reaction [CGA protein results in increased expression of PGR mRNA]] (PMID 37552060)
- [diethyl phthalate co-treated with Diethylhexyl Phthalate co-treated with Dibutyl Phthalate co-treated with the compound co-treated with diisobutyl phthalate co-treated with butylbenzyl phthalate] affects the reaction [CGA protein results in increased expression of CXCR4 mRNA] (PMID 37552060)
- [diethyl phthalate co-treated with Diethylhexyl Phthalate co-treated with Dibutyl Phthalate co-treated with the compound co-treated with diisobutyl phthalate co-treated with butylbenzyl phthalate] affects the reaction [CGA protein results in increased expression of CYP11A1 mRNA] (PMID 37552060)
- [diethyl phthalate co-treated with Diethylhexyl Phthalate co-treated with Dibutyl Phthalate co-treated with the compound co-treated with diisobutyl phthalate co-treated with butylbenzyl phthalate] affects the reaction [CGA protein results in increased expression of HSD3B2 mRNA] (PMID 37552060)
- [diethyl phthalate co-treated with Diethylhexyl Phthalate co-treated with Dibutyl Phthalate co-treated with the compound co-treated with diisobutyl phthalate co-treated with butylbenzyl phthalate] affects the reaction [CGA protein results in increased expression of PTX3 mRNA] (PMID 37552060)
- [diethyl phthalate co-treated with Diethylhexyl Phthalate co-treated with Dibutyl Phthalate co-treated with the compound co-treated with diisobutyl phthalate co-treated with butylbenzyl phthalate] inhibits the reaction [CGA protein results in increased expression of PGR mRNA] (PMID 37552060)
- [diethyl phthalate co-treated with Diethylhexyl Phthalate co-treated with Dibutyl Phthalate co-treated with the compound co-treated with diisobutyl phthalate co-treated with butylbenzyl phthalate] inhibits the reaction [CGA protein results in increased expression of RGS2 mRNA] (PMID 37552060)
- [diethyl phthalate co-treated with Diethylhexyl Phthalate co-treated with Dibutyl Phthalate co-treated with the compound co-treated with diisobutyl phthalate co-treated with butylbenzyl phthalate] inhibits the reaction [CGA protein results in increased expression of STAR mRNA] (PMID 37552060)
- [Diethylhexyl Phthalate co-treated with the compound co-treated with butylbenzyl phthalate co-treated with lead nitrate co-treated with Mercury] results in decreased expression of CPS1 mRNA (PMID 32949613)
- [Diethylhexyl Phthalate co-treated with the compound co-treated with butylbenzyl phthalate co-treated with lead nitrate co-treated with Mercury] results in decreased expression of CRP mRNA (PMID 32949613)
- [Diethylhexyl Phthalate co-treated with the compound co-treated with butylbenzyl phthalate co-treated with lead nitrate co-treated with Mercury] results in decreased expression of CXCL13 mRNA (PMID 32949613)
- [Diethylhexyl Phthalate co-treated with the compound co-treated with butylbenzyl phthalate co-treated with lead nitrate co-treated with Mercury] results in increased expression of CYP2A6 mRNA (PMID 32949613)
- DDIT4 protein promotes the reaction [the compound results in increased expression of MAP1LC3B protein] (PMID 37976928)
- DDIT4 protein promotes the reaction [the compound results in increased expression of SQSTM1 protein] (PMID 37976928)
- [Diethylhexyl Phthalate co-treated with the compound co-treated with butylbenzyl phthalate co-treated with lead nitrate co-treated with Mercury] results in decreased expression of DKK1 mRNA (PMID 32949613)
- [Diethylhexyl Phthalate co-treated with the compound co-treated with butylbenzyl phthalate co-treated with lead nitrate co-treated with Mercury] results in decreased expression of DPT mRNA (PMID 32949613)
- [the compound co-treated with Diethylhexyl Phthalate] promotes the reaction [Dexamethasone results in increased expression of DUSP1 mRNA] (PMID 32998617)
- the compound promotes the reaction [Dexamethasone results in increased expression of DUSP1 mRNA] (PMID 32998617)
- the compound inhibits the reaction [Estradiol results in increased activity of ESR1 protein] (PMID 28571686)
- [FLG gene polymorphism affects the susceptibility to the compound] which affects the abundance of monoisononylphthalate (PMID 24380925)
- [Diethylhexyl Phthalate co-treated with the compound co-treated with butylbenzyl phthalate co-treated with lead nitrate co-treated with Mercury] results in increased expression of GSTA2 mRNA (PMID 32949613)
- [Diethylhexyl Phthalate co-treated with the compound co-treated with butylbenzyl phthalate co-treated with lead nitrate co-treated with Mercury] results in decreased expression of IGFBP1 mRNA (PMID 32949613)
- [Diethylhexyl Phthalate co-treated with the compound co-treated with butylbenzyl phthalate co-treated with lead nitrate co-treated with Mercury] results in decreased expression of LUM mRNA (PMID 32949613)
- [Diethylhexyl Phthalate co-treated with the compound co-treated with butylbenzyl phthalate co-treated with lead nitrate co-treated with Mercury] results in decreased expression of MIR675 mRNA (PMID 32949613)
- [Diethylhexyl Phthalate co-treated with the compound co-treated with butylbenzyl phthalate co-treated with lead nitrate co-treated with Mercury] results in decreased expression of NEAT1 mRNA (PMID 32949613)
- the compound binds to and results in increased activity of NR1I2 protein (PMID 21227907)
- the compound binds to and results in increased activity of NR1I3 protein alternative form (PMID 21227907)
- [Diethylhexyl Phthalate co-treated with the compound] promotes the reaction [Dexamethasone results in increased activity of NR3C1 protein] (PMID 32998617)
- the compound promotes the reaction [Dexamethasone results in increased activity of NR3C1 protein] (PMID 32998617)
- [Diethylhexyl Phthalate co-treated with the compound co-treated with butylbenzyl phthalate co-treated with lead nitrate co-treated with Mercury] results in decreased expression of OMD mRNA (PMID 32949613)
- [Diethylhexyl Phthalate co-treated with the compound co-treated with butylbenzyl phthalate co-treated with lead nitrate co-treated with Mercury] results in decreased expression of PLAC8 mRNA (PMID 32949613)
- the compound binds to and results in increased activity of PPARG protein (PMID 29410257)
- [Diethylhexyl Phthalate co-treated with the compound co-treated with butylbenzyl phthalate co-treated with lead nitrate co-treated with Mercury] results in increased expression of RPS2 mRNA (PMID 32949613)
- [Diethylhexyl Phthalate co-treated with the compound co-treated with butylbenzyl phthalate co-treated with lead nitrate co-treated with Mercury] results in increased expression of SCGN mRNA (PMID 32949613)
- [Diethylhexyl Phthalate co-treated with the compound co-treated with butylbenzyl phthalate co-treated with lead nitrate co-treated with Mercury] results in increased expression of SNHG25 mRNA (PMID 32949613)
- [Diethylhexyl Phthalate co-treated with the compound co-treated with butylbenzyl phthalate co-treated with lead nitrate co-treated with Mercury] results in increased expression of SNORA13 mRNA (PMID 32949613)
- [Diethylhexyl Phthalate co-treated with the compound co-treated with butylbenzyl phthalate co-treated with lead nitrate co-treated with Mercury] results in increased expression of SNORA50C mRNA (PMID 32949613)
- [Diethylhexyl Phthalate co-treated with the compound co-treated with butylbenzyl phthalate co-treated with lead nitrate co-treated with Mercury] results in increased expression of SNORA64 mRNA (PMID 32949613)
- [Diethylhexyl Phthalate co-treated with the compound co-treated with butylbenzyl phthalate co-treated with lead nitrate co-treated with Mercury] results in increased expression of SNORA65 mRNA (PMID 32949613)
- [Diethylhexyl Phthalate co-treated with the compound co-treated with butylbenzyl phthalate co-treated with lead nitrate co-treated with Mercury] results in increased expression of SNORA72 mRNA (PMID 32949613)
- [Diethylhexyl Phthalate co-treated with the compound co-treated with butylbenzyl phthalate co-treated with lead nitrate co-treated with Mercury] results in decreased expression of SPP2 mRNA (PMID 32949613)
- [Diethylhexyl Phthalate co-treated with the compound co-treated with butylbenzyl phthalate co-treated with lead nitrate co-treated with Mercury] results in decreased expression of SUSD2 mRNA (PMID 32949613)

Effects on cell and tissue processes:
- [diethyl phthalate co-treated with Diethylhexyl Phthalate co-treated with Dibutyl Phthalate co-treated with the compound co-treated with diisobutyl phthalate co-treated with butylbenzyl phthalate] inhibits the reaction [CGA protein results in increased activation of protein kinase A activity], in Ovary, Granulosa Cells (PMID 37552060)
- the compound results in decreased anatomical structure development, in Genitalia, Male (PMID 25353625)
- [diethyl phthalate co-treated with Diethylhexyl Phthalate co-treated with Dibutyl Phthalate co-treated with the compound co-treated with diisobutyl phthalate co-treated with butylbenzyl phthalate] inhibits the reaction [CGA protein results in increased cAMP biosynthetic process], in Ovary, Granulosa Cells (PMID 37552060)
- the compound results in decreased cellular metabolic process, in Hep G2 Cells (PMID 34697989)
- the compound results in increased cellular metabolic process, in A549 Cells (PMID 31154059)
- the compound results in increased cellular metabolic process, in Lung, Cell Line (PMID 31154059)
- [Diethylhexyl Phthalate co-treated with the compound co-treated with butylbenzyl phthalate co-treated with lead nitrate co-treated with Mercury] affects choline metabolic process, in Liver, Hepatocytes, Cell Line (PMID 32949613)
- the compound results in decreased fertilization, in Oocytes (PMID 26545148)
- the compound affects luteinization, in Luteal Cells (PMID 26161573)
- [the compound results in increased abundance of monoisononylphthalate] which results in increased negative regulation of flagellated sperm motility, in Semen, Spermatozoa (PMID 24140385)
- [the compound results in increased abundance of mono(carboxy-isooctyl)phthalate] which results in increased negative regulation of miRNA transcription, in Semen, Extracellular Vesicles (PMID 37003585)
- the compound results in increased positive regulation of autophagosome assembly, in Ovary, Granulosa Cells, Cell Line, Tumor (PMID 37976928)
- ATF4 protein promotes the reaction [the compound results in increased positive regulation of autophagy], in Ovary, Granulosa Cells, Cell Line, Tumor (PMID 37976928)
- DDIT4 protein promotes the reaction [the compound results in increased positive regulation of autophagy], in Ovary, Granulosa Cells, Cell Line, Tumor (PMID 37976928)
- the compound results in increased positive regulation of autophagy, in Ovary, Granulosa Cells, Cell Line, Tumor (PMID 37976928)
- [diethyl phthalate co-treated with Diethylhexyl Phthalate co-treated with Dibutyl Phthalate co-treated with the compound co-treated with diisobutyl phthalate co-treated with butylbenzyl phthalate] inhibits the reaction [CGA protein results in increased positive regulation of progesterone biosynthetic process], in Ovary, Granulosa Cells (PMID 37552060)
- [the compound results in increased protein modification process] which results in increased protein acetylation, in Hep G2 Cells (PMID 31423773)
- the compound results in increased protein modification process, in Hep G2 Cells (PMID 31423773)
- the compound results in increased reactive oxygen species biosynthetic process, in Hep G2 Cells (PMID 31423773)
- [the compound results in increased abundance of mono(carboxy-isooctyl)phthalate] which affects regulation of glomerular filtration, in Kidney (PMID 32645486)
- [Diethylhexyl Phthalate co-treated with the compound co-treated with butylbenzyl phthalate co-treated with lead nitrate co-treated with Mercury] affects regulation of glutathione biosynthetic process, in Liver, Hepatocytes, Cell Line (PMID 32949613)
- [the compound results in increased abundance of mono(carboxy-isooctyl)phthalate] which affects regulation of ncRNA transcription, in Semen, Extracellular Vesicles (PMID 37003585)
- [the compound results in increased abundance of mono-isobutyl phthalate] which affects regulation of ncRNA transcription, in Semen, Extracellular Vesicles (PMID 37003585)
- [Diethylhexyl Phthalate co-treated with the compound co-treated with butylbenzyl phthalate co-treated with lead nitrate co-treated with Mercury] affects regulation of urea metabolic process, in Liver, Hepatocytes, Cell Line (PMID 32949613)

Compound: diisononyl phthalate (MeSH C012125)
